Left side:
- butan-1-ol: CHEBI:28885; formula C4H10O, charge 0; SMILES CCCCO
- benzoyl-CoA [benzoyl-CoA(4−)]: CHEBI:57369; formula C28H36N7O17P3S, charge -4; SMILES CC(C)(COP(=O)([O-])OP(=O)([O-])OC[C@H]1O[C@@H](n2cnc3c(N)ncnc32)[C@H](O)[C@@H]1OP(=O)([O-])[O-])[C@@H](O)C(=O)NCCC(=O)NCCSC(=O)c1ccccc1
Right side:
- butyl benzoate: CHEBI:156070; formula C11H14O2, charge 0; SMILES CCCCOC(=O)c1ccccc1
- CoA [coenzyme A(4−)]: CHEBI:57287; formula C21H32N7O16P3S, charge -4; SMILES CC(C)(COP(=O)([O-])OP(=O)([O-])OC[C@H]1O[C@@H](n2cnc3c(N)ncnc32)[C@H](O)[C@@H]1OP(=O)([O-])[O-])[C@@H](O)C(=O)NCCC(=O)NCCS
Reaction SMILES (left to right): CCCCO.CC(C)(COP(=O)([O-])OP(=O)([O-])OC[C@H]1O[C@@H](N2C=NC3=C2N=CN=C3N)[C@H](O)[C@@H]1OP(=O)([O-])[O-])[C@@H](O)C(=O)NCCC(=O)NCCSC(=O)C1=CC=CC=C1>>CCCCOC(=O)C1=CC=CC=C1.CC(C)(COP(=O)([O-])OP(=O)([O-])OC[C@H]1O[C@@H](N2C=NC3=C2N=CN=C3N)[C@H](O)[C@@H]1OP(=O)([O-])[O-])[C@@H](O)C(=O)NCCC(=O)NCCS
Status: approved, chemically balanced.

Enzymes curated in Swiss-Prot (3 proteins, 3 organisms):
- Actinidia chinensis var. chinensis (Chinese soft-hair kiwi): AT16, Alcohol acyltransferase 16 (A0A2R6Q326; physiological direction left-to-right; experimental; PMID:21450321)
- Actinidia deliciosa (Kiwi): AT1, Alcohol acyltransferase 1 (A0A068BGA5; physiological direction left-to-right; experimental; PMID:21450321)
- Petunia hybrida (Petunia): BEBT1, Benzyl alcohol O-benzoyltransferase (Q6E593; physiological direction left-to-right; experimental; PMID:15286288)

Literature: PMID:15286288, PMID:21450321

These participants make up RHEA:64636: butan-1-ol + benzoyl-CoA = butyl benzoate + CoA
Cross-references: MetaCyc RXN-18667
